3-deoxy-D-manno-octulosonate biosynthesis in Vesicomyosocius okutanii subsp. Calyptogena okutanii (strain HA)

Class: Carbohydrate biosynthesis

Sub-pathway: 3-deoxy-D-manno-octulosonate from D-ribulose 5-phosphate
Step 2 of 3: 2-dehydro-3-deoxyphosphooctonate aldolase, gene kdsA (COSY_0755), UniProt A5CW13, EC 2.5.1.55
  D-arabinose 5-phosphate + phosphoenolpyruvate + H2O = 3-deoxy-alpha-D-manno-2-octulosonate-8-phosphate + phosphate [RHEA:14053]
  Location: Cytoplasm
  Evidence for the pathway: by sequence model
